Reactions of EC class 1.6.1 outside named pathways (BKMS-react)

1. NADH + H+ + 2 NADP+ + 2 reduced ferredoxin [iron-sulfur] cluster = NAD+ + 2 NADPH + 2 oxidized ferredoxin [iron-sulfur] cluster
   enzyme: NAD(P)+ transhydrogenase (ferredoxin) (EC 1.6.1.4)
   note: natural substrates, generic, protein
   ids: MetaCyc RXN-16837; BRENDA BR51448
2. NADH + H+ + 2 NADP+ + 2 reduced ferredoxin iron-sulfur cluster = NAD+ + 2 NADPH + 2 reduced ferredoxin iron-sulfur cluster
   enzyme: NAD(P)+ transhydrogenase (ferredoxin) (EC 1.6.1.4)
   note: natural substrates, generic
   ids: BRENDA BS431078